Reaction: H2O + NADP+ + Dimethylallyl diphosphate <-> H+ + NADPH + 1-Hydroxy-2-methyl-2-butenyl 4-diphosphate (SABIO-RK)